Complex: High-throughput cluster 285
Organism: Saccharomyces cerevisiae S288C
Source: YHTP2008, clusters from affinity purification and mass spectrometry

Subunits:
PDR17
PSD2